Pathway figure: Summary of flowering regulation by ambient temperature and e[CO2]
Paper: Implications of High Temperature and Elevated CO2 on Flowering Time in Plants. S. V. Krishna Jagadish, et al. Front Plant Sci. 2016;7:913. PMC4921480, F2

Caption: Summary of flowering regulation by ambient temperature and e[CO2]. Solid black and red arrows represent definite positive and negative interaction, respectively whereas broken black and red arrows depict plausible positive and negative interactions, respectively. Ambient temperature regulates FT expression by different mechanisms including PIF4 dependent and independent pathways. Warmer night temperature could induce early morning flowering by accumulating PIF4, PIF5 which regulate CO mediated FT expression. Heat stress may affect flowering events by hampering carbon metabolism and sugar signaling or by inducing floral repressor HvODDSPC2. Conversely, e[CO2] may directly regulate FT expression through floral repressor FLC or alternatively, positive impact of e[CO2] on carbon metabolism and sugar signaling may induce flowering pathway genes by suppressing FLC expression. Major flowering pathways genes affected by temperature and e[CO2] are represented in the box in the center. Abbreviations: AP1, APETALA1; CO, CONSTANS; CAL, CAULIFLOWER; FLC, FLOWERING LOCUS C; FLM, FLOWERING LOCUS M; SVP, SHORT VEGETATIVE PHASE; FT, FLOWERING LOCUS T; FUL, FRUITFULL; HvODDSOC2, A MADS-box ßoral repressor; LFY, LEAFY; PIF4, PHYTOCHROME INTERACTING FACTOR 4; SOC1, SUPRESSION OF OVEREXPRESSION OF CONSTANS 1; T6P, trehalose-6-phosphate.
